bisbenzimide ethoxide trihydrochloride
Ovis aries, Comparative Toxicogenomics Database, MeSH C017807

Interactions in context:
- ABCG2 protein results in increased transport of bisbenzimide ethoxide trihydrochloride (PMID 24389113)
- albendazole sulfoxide inhibits the reaction [ABCG2 protein results in increased transport of bisbenzimide ethoxide trihydrochloride] (PMID 24389113)
- monepantel sulfone inhibits the reaction [ABCG2 protein results in increased transport of bisbenzimide ethoxide trihydrochloride] (PMID 24389113)
- triclabendazole sulfoxide inhibits the reaction [ABCG2 protein results in increased transport of bisbenzimide ethoxide trihydrochloride] (PMID 24389113)
